A KEGG ortholog group

[Functional classification]
- KEGG Orthology (KO) > Not Included in Pathway or Brite > Poorly characterized > Function unknown

This ortholog is uncharacterized protein.
KEGG ortholog K09700

[Cross-references]
- COG: COG3461
